Cu2+
KEGG compound C22424
Also called: Copper(2+); Cupric cation

Properties:
- Formula: Cu
- Exact mass: 62.9296
- Mol weight: 63.55

Reactions:
- 4 Cu+ + 4 H+ + Oxygen <=> 4 Cu2+ + 2 H2O (R12925, EC 1.16.3.4)

Cross-references:
- CAS: 15158-11-9
- PubChem: 497619783
- PDB-CCD: CU[PDBj]
